Relations of Homo sapiens EPHA2 in PhosphoSitePlus, through Pathway Commons

EPHA2 controls phosphorylation of CLDN4 [PMID 16236711, 21499296, 22322096, 24719451, 25159151, 27251275]; GLO1 [PMID 34838714]; YES1 [PMID 15489898, 15917250, 15951569, 16094384, 16946300, 17016520 and 69 more].
EPHA2 has its phosphorylation controlled by AKT1 [PMID 17192257, 18578522, 18691976, 19369195, 19415658, 19573808 and 46 more]; PRKCA [PMID 18669648, 20736484, 21712546, 22424773, 22617229, 23186163 and 6 more]; PRKCB [PMID 18669648, 20736484, 21712546, 22424773, 22617229, 23186163 and 6 more]; PRKCZ [PMID 18669648, 20736484, 21712546, 22424773, 22617229, 23186163 and 6 more]; RPS6KA1 [PMID 17192257, 18578522, 18691976, 19369195, 19415658, 19573808 and 46 more]; RPS6KA3 [PMID 17192257, 18578522, 18691976, 19369195, 19415658, 19573808 and 46 more].